PRMT3 protein (gene PRMT3, UniProt A6QL80, BMDBP02328)

Organism: Bos taurus
Type: enzyme
General function: Involved in methyltransferase activity

Associated metabolites
Zinc